Reaction: (5Z,8Z,11Z,14Z)-eicosatetraenoate + [Reduced NADPH---hemoprotein reductase] + O2 = 19(S)-HETE + [Oxidized NADPH---hemoprotein reductase] + H2O
Not balanced or not checked.

The same reaction in each source database:
- KEGG: Arachidonate + [Reduced NADPH---hemoprotein reductase] + Oxygen <=> 19(S)-HETE + [Oxidized NADPH---hemoprotein reductase] + H2O

Names: unspecific monooxygenase; long-chain fatty acid omega-monooxygenase
EC numbers: 1.14.14.-; 1.14.14.1 (unspecific monooxygenase); 1.14.14.80 (long-chain fatty acid omega-monooxygenase)
Source identifiers: KEGG R07046
MetaNetX MNXR149744
